KLF2
Type: protein
Organism: Homo sapiens
Identifier: Q9Y5W3
Protein name: Krueppel-like factor 2

Curated causal relations that act on it:
1. IL17A (Interleukin-17A) up-regulates KLF2 by transcriptional regulation (indirect).
  Evidence (PMID 23332504; Homo sapiens): Specifically, il-17 suppresses klf15, a pro-adipogenic tf, and enhances expression of klf2 and klf3, which are anti-adipogenic.
2. IL17A (Interleukin-17A) increases the expression of KLF2 by transcriptional regulation (indirect).
  Evidence (PMID 23332504; Homo sapiens): Specifically, il-17 suppresses klf15, a pro-adipogenic tf, and enhances expression of klf2 and klf3, which are anti-adipogenic.
3. MAPK7 (Mitogen-activated protein kinase 7) increases the expression of KLF2 by transcriptional regulation (indirect).
  Evidence (PMID 23612709; Homo sapiens, skeletal muscle satellite cell, skeletal muscle): The MEK5-dependent activation of ERK5 promotes binding of the transcription factor SP1 to the promoter of the genes encoding the transcription factors Klf2 and Klf4, leading to their increased abundance. Subsequently, Klf2 and Klf4 bind to the Npnt promoter and induce the production of nephronectin during myoblast fusion